GSTO1 (glutathione S-transferase omega 1)
Signalling relations curated in SPIKE. Organism: Homo sapiens.

- Member of: Cytosolic GST [cytosol] (family)
- Interacts with: CEP126 (Y2H) [PMID 16169070, 17145710]; EEF1G (IP) [PMID 16169070]; TRAF6 (Y2H) [PMID 17145710]; SETDB1 (IP) [PMID 16169070]; KAT5 (IP) [PMID 16169070]